Organism: Homo sapiens
Category: Metabolite Pathway / Metabolic

Summary
Hydroxyethyl cellulose is a drug that is not metabolized by the human body as determined by current research and biotransformer analysis. Hydroxyethyl cellulose passes through the liver and is then excreted from the body mainly through the kidney.

Proteins
Solute carrier organic anion transporter family member 1B1 (SLCO1B1, Q9Y6L6)

Compounds and other labels in the diagram
cellulose; Liver

References
PMID 29126136, PMID 10358072, PMID 10601278, PMID 10644574

Pathway: Hydroxyethyl cellulose Drug Metabolism (SMP0130795)